Reaction: SHP2 (MNXM163577) + IFNRJ2 (MNXM163822) = ((IFNRJ2_activated)(SHP2)) (MNXM163920)
Not balanced or not checked.

The same reaction in each source database:
- SABIO-RK: ((IFNRJ2_activated)(SHP2)) = IFNRJ2 + SHP2

Names: protein-tyrosine-phosphatase
EC numbers: 3.1.3.48 (protein-tyrosine-phosphatase)
Source identifiers: SABIO-RK 11411
MetaNetX MNXR130489
